Caption: Model of allyl isothiocyanate action. Schematic diagram: allyl isothiocyanate ameliorates hepatic lipid accumulation and hepatic inflammation by activating the Sirt1/AMPK signaling pathway and inhibiting the NF-κB pathway. AITC: Allyl isothiocyanate; IKK: IκB kinase; IκBα: Inhibitor of nuclear factor kappa B α; TNFα: Tumor necrosis factor α; IL-6: Interleukin-6; IL-1β: Interleukin-1β; Sirt1: Sirtuin 1; AMPKα: AMP-activated protein kinase α; PGC1α: Proliferator-activated receptor gamma coactivator 1α; PPARα: Peroxisome proliferator-activated receptor α; CPT1α: Carnitine palmitoyltransferase 1 α; SREBP1: Sterol regulatory element­binding protein 1; SCD1: Stearoyl coenzyme A desaturase 1; FAS: Fatty acid synthase; ACC1: Acetyl-CoA carboxylase 1.
Paper: Allyl isothiocyanate ameliorates lipid accumulation and inflammation in nonalcoholic fatty liver disease via the Sirt1/AMPK and NF-κB signaling pathways. Chun-Xiao Li, et al. World J Gastroenterol. 2019 Sep 14;25(34):5120-5133. PMC6747284, F8
Pathway figure: Model of allyl isothiocyanate action
